MNXR150695: alpha-humulene 10-hydroxylase

Reaction: alpha-humulene + a reduced flavin + O2 = 10-hydroxy-alpha-humulene + an oxidized flavin + H2O
Not balanced or not checked.
Compounds:
- alpha-humulene (MNXM1364207; chebi:5768), C15H24, charge 0, SMILES C/C1=C\CC/C(C)=C/CC(C)(C)/C=C/C1
- a reduced flavin (MNXM728238; chebi:62787), C12H11N4O2*, charge 0, SMILES [*]N1C2=CC(C)=C(C)C=C2NC2=C1NC(=O)NC2=O
- O2 (MNXM735438; chebi:15379), O2, charge 0, SMILES O=O
- 10-hydroxy-alpha-humulene (MNXM2906; chebi:63893), C15H24O, charge 0, SMILES C/C1=C\CC(C)(C)/C=C/C(O)/C(C)=C/CC1
- an oxidized flavin (MNXM729100; chebi:60531), C12H8N4O2*, charge -1, SMILES [*]N1C2=CC(C)=C(C)C=C2N=C2C(=O)[N-]C(=O)N=C21
- H2O (WATER; mnx:WATER), H2O, charge 0, SMILES [H]O[H]
EC numbers: 1.14.14.113 (alpha-humulene 10-hydroxylase)

The same reaction in each source database:
- MetaCyc RXN-10628: alpha-humulene + a reduced [NADPH-hemoprotein reductase] + dioxygen => 10-hydroxy-alpha-humulene + an oxidized [NADPH-hemoprotein reductase] + H2O
